Kinetic measurements of one enzymatic reaction
Pseudomonas aeruginosa: guanidinobutyrase (EC 3.5.3.7), gbuA (Q9I3S3). Source: Characterization and regulation of the gbuA gene, encoding guanidinobutyrase in the arginine dehydrogenase pathway of Pseudomonas aeruginosa PAO1 (PMID 12029055).
  - forward direction; recombinant; pH 9.5, 37 °C; concentration(4-Guanidinobutanoate) 0.1 M, specific enz. activity 1.667e-07 to 1.667e-06 katal l^-1, kcat 1012 s^-1, Km(4-Guanidinobutanoate) 0.049 M
Tinca tinca: guanidinobutyrase (EC 3.5.3.7). Source: An arginine regulated gamma-guanidobutyrate ureahydrolase from tench liver (Tinca tinca L.) (PMID 1380333).
  - forward direction; tissue liver; rate law Michaelis-Menten; pH 9.5, 30 °C; concentration(4-Guanidinobutanoate) 0.008 to 0.25 M, Vmax 0.0008983 ± 8.333e-05 mol s^-1 g^-1, Km(4-Guanidinobutanoate) 0.23 ± 0.025 M
  - forward direction; tissue liver; activated by L-Arginine; rate law Michaelis-Menten; pH 9.5, 30 °C; Vmax 0.0008983 ± 8.333e-05 mol s^-1 g^-1, concentration(4-Guanidinobutanoate) 0.008 to 0.25 M, concentration(L-Arginine) 0.005 M, Km(4-Guanidinobutanoate) 0.045 ± 0.005 M

Reaction: H2O + 4-Guanidinobutanoate <-> Urea + 4-Aminobutanoate (SABIO-RK)